Published model iRS1563: Terpenoid backbone biosynthesis
Organism: Zea mays
18 reactions and 49 genes.
The model file names no subsystems; reactions are grouped by the subsystem or pathway that their identifiers have in BiGG, VMH, KEGG or MetaCyc, so a group may be only a fragment of its pathway.

reaction | equation | compartment | EC | gene rule | PMID
Isopentenyl-diphosphate delta3-delta2-isomerase | Isopentenyl diphosphate <-> Dimethylallyl diphosphate | plastid | - | LOC103630654 [GRMZM2G158901] and LOC100191752 [GRMZM2G130351] and LOC100384853 [GRMZM2G044317] and LOC103626355 [GRMZM2G367857] | -
(R)-Mevalonate:NADP+ oxidoreductase (CoA acylating) | 2 NADPH + 27 H+ + 9 (S)-3-Hydroxy-3-methylglutaryl-CoA -> 2 NADP+ + 9 CoA + 2 (R)-Mevalonate | cytoplasm | - | LOC100192060 [GRMZM2G051219] | -
ATP:(R)-mevalonate 5-phosphotransferase | 9 ATP + 2 (R)-Mevalonate -> 9 ADP + 11 H+ + 9 (R)-5-Phosphomevalonate | cytoplasm | - | LOC103627258 [GRMZM2G451314] | -
ATP:(R)-5-phosphomevalonate phosphotransferase | ATP + (R)-5-Phosphomevalonate -> ADP + (R)-5-Diphosphomevalonate | cytoplasm | - | LOC100283478 [GRMZM2G083102] and LOC100283478 [GRMZM2G083102] and LOC100274365 [GRMZM2G026807] | -
ATP:(R)-5-diphosphomevalonate carboxy-lyase (adding ATP; isopentenyl-diphosphate-forming); ATP:(R)-5-diphosphomevalonate carboxy-lyase (dehydrating) | ATP + (R)-5-Diphosphomevalonate -> ADP + Orthophosphate + CO2 + Isopentenyl diphosphate | cytoplasm | - | LOC732811 [GRMZM2G064302] or LOC542316 [GRMZM2G048371] or LOC732811 [GRMZM2G064302] or LOC542316 [GRMZM2G048371] | -
Isopentenyl-diphosphate delta3-delta2-isomerase | Isopentenyl diphosphate <-> Dimethylallyl diphosphate | cytoplasm | - | LOC732811 [GRMZM2G064302] or LOC542316 [GRMZM2G048371] | -
Dimethylallyl-diphosphate:isopentenyl-diphosphate dimethylallyltranstransferase | Isopentenyl diphosphate + Dimethylallyl diphosphate -> Diphosphate + Geranyl diphosphate | cytoplasm | - | - | -
Geranyl-diphosphate:isopentenyl-diphosphate geranyltrans-transferase | Isopentenyl diphosphate + Geranyl diphosphate -> Diphosphate + trans,trans-Farnesyl diphosphate | cytoplasm | - | LOC100384858 [GRMZM2G153274] | -
trans,trans-Farnesyl-diphosphate:isopentenyl-diphosphate farnesyltranstransferase | Isopentenyl diphosphate + trans,trans-Farnesyl diphosphate -> Diphosphate + Geranylgeranyl diphosphate | cytoplasm | - | LOC100286050 [GRMZM2G089365] or LOC100273196 [GRMZM2G046284] or (LOC542261 [GRMZM2G057823] and LOC542261 [GRMZM2G057823] and LOC100273196 [GRMZM2G046284] and LOC100272913 [GRMZM2G066024]) or LOC100272913 [GRMZM2G066024] | -
geranylgeranyl reductase | NADPH + 5 H+ + Geranylgeranyl diphosphate -> NADP+ + Phytyl diphosphate | cytoplasm | - | (LOC542261 [GRMZM2G057823] and LOC542261 [GRMZM2G057823] and LOC100272913 [GRMZM2G066024] and LOC100272913 [GRMZM2G066024]) or LOC100272913 [GRMZM2G066024] | -
Geranylgeranyl diphosphate:Isopentenyl diphosphate geranylgeranyl transferase | Isopentenyl diphosphate + trans,trans,cis-Geranylgeranyl diphosphate <-> Diphosphate + Dehydrodolichol diphosphate | cytoplasm | - | LOC542369 [GRMZM2G088212] or LOC542369 [GRMZM2G088212] or LOC542369 [GRMZM2G088212] | -
S-Adenosyl-L-methionine:protein-C-terminal-S-farnesyl-L-cysteine O-methyltransferase | S-Adenosyl-L-methionine + Protein C-terminal S-farnesyl-L-cysteine <-> S-Adenosyl-L-homocysteine + Protein C-terminal S-farnesyl-L-cysteine methyl ester | cytoplasm | - | LOC100280321 [GRMZM2G082185] | -
1-Deoxy-D-xylulose-5-phosphate isomeroreductase | NADPH + H+ + 1-Deoxy-D-xylulose 5-phosphate -> NADP+ + 2-C-Methyl-D-erythritol 4-phosphate | cytoplasm | - | LOC541911 [GRMZM2G021846] | -
CTP: 2-C-Methyl-D-erythritol 4-phosphate cytidylyltransferase | CTP + H+ + 2-C-Methyl-D-erythritol 4-phosphate <-> Diphosphate + 4-(Cytidine 5'-diphospho)-2-C-methyl-D-erythritol | cytoplasm | - | (LOC100501810 [GRMZM2G062151] or AC209987.4_FG002 [AC209987_DOT_4_FG002] or LOC103635008 [GRMZM2G075161] or LOC100194166 [GRMZM2G159353] or LOC100194166 [GRMZM2G159353] or LOC103636404 [GRMZM2G470442] or LOC103635008 [GRMZM2G075161] or LOC100384722 [GRMZM2G143235] or LOC100194166 [GRMZM2G159353] or LOC100194166 [GRMZM2G159353] or LOC100194166 [GRMZM2G159353] or LOC100194166 [GRMZM2G159353] or LOC100194166 [GRMZM2G159353] or LOC100194166 [GRMZM2G159353] or LOC100194166 [GRMZM2G159353] or LOC100194166 [GRMZM2G159353] or LOC100194166 [GRMZM2G159353] or LOC100194166 [GRMZM2G159353] or LOC100194166 [GRMZM2G159353] or LOC100194166 [GRMZM2G159353] or LOC100194166 [GRMZM2G159353] or LOC100194166 [GRMZM2G159353] or LOC100194166 [GRMZM2G159353] or LOC100193331 [GRMZM2G103773] or LOC100194166 [GRMZM2G159353] or LOC100281654 [GRMZM2G140915] or LOC100194166 [GRMZM2G159353] or LOC100194166 [GRMZM2G159353] or LOC100194166 [GRMZM2G159353] or GRMZM2G058925 or LOC100280087 [GRMZM2G015542] or LOC103635008 [GRMZM2G075161] or LOC103638801 [GRMZM2G013956] or LOC103638801 [GRMZM2G013956] or LOC103632819 [GRMZM2G431288] or GRMZM2G013357 or GRMZM2G013357 or GRMZM2G013357 or GRMZM2G013357 or GRMZM2G013357 or GRMZM2G013357 or GRMZM2G013357 or GRMZM2G013357 or GRMZM2G013357 or LOC100193602 [GRMZM2G057086] or LOC100193602 [GRMZM2G057086] or LOC100272666 [GRMZM2G012391] or LOC100126887 [GRMZM2G167986] or LOC100501739 [GRMZM2G013082] or LOC103635008 [GRMZM2G075161] or LOC103635008 [GRMZM2G075161] or LOC100194166 [GRMZM2G159353] or LOC100194166 [GRMZM2G159353] or LOC100194166 [GRMZM2G159353] or LOC100194166 [GRMZM2G159353] or GRMZM2G013357 or LOC100193331 [GRMZM2G103773] or LOC103635008 [GRMZM2G075161] or LOC100273063 [GRMZM2G070109] or GRMZM2G013357 or LOC100194166 [GRMZM2G159353] or LOC100273463 [GRMZM2G350020]) or AC205536.3_FG003 [AC205536_DOT_3_FG003] or LOC100191305 [GRMZM2G004161] or LOC103646156 [GRMZM2G078373] or AC210173.4_FG005 [AC210173_DOT_4_FG005] or LOC100384722 [GRMZM2G143235] or LOC100193331 [GRMZM2G103773] or GRMZM2G012966 | -
ATP:4-(Cytidine 5'-diphospho)-2-C-methyl-D-erythritol", '2-phosphotransferase | ATP + 4-(Cytidine 5'-diphospho)-2-C-methyl-D-erythritol -> ADP + 2 H+ + 2-Phospho-4-(cytidine 5'-diphospho)-2-C-methyl-D-erythritol | cytoplasm | - | LOC100283993 [GRMZM2G020295] | -
2-Phospho-4-(cytidine 5'-diphospho)-2-C-methyl-D-erythritol", 'CMP-lyase (cyclizing) | 2-Phospho-4-(cytidine 5'-diphospho)-2-C-methyl-D-erythritol <-> CMP + 2-C-Methyl-D-erythritol 2,4-cyclodiphosphate | cytoplasm | - | LOC100282748 [GRMZM2G130440] | -
(E)-4-hydroxy-3-methylbut-2-en-1-yl-diphosphate:oxidized ferredoxin oxidoreductase (hydrating) | 5 H+ + 2 Reduced ferredoxin + 5 2-C-Methyl-D-erythritol 2,4-cyclodiphosphate <-> 5 H2O + 2 Oxidized ferredoxin + 5 1-Hydroxy-2-methyl-2-butenyl 4-diphosphate | cytoplasm | - | LOC100191875 [GRMZM2G112728] or LOC100285808 [GRMZM2G097283] or LOC100191875 [GRMZM2G112728] or LOC100192579 [GRMZM2G033219] or LOC100274057 [GRMZM2G178859] | -
isopentenyl-diphosphate:NAD(P)+ oxidoreductase | NADPH + H+ + 1-Hydroxy-2-methyl-2-butenyl 4-diphosphate -> H2O + NADP+ + Isopentenyl diphosphate | cytoplasm | - | LOC103650303 [GRMZM2G403313] | -